# NAD+ Signalling Pathway (Cancer) (SMP0083297, PW084315)

Organism: Homo sapiens
Category: Metabolite Pathway / Signaling

## Summary
NAD+-dependent signalling pathways regulate many fundamental processes such as DNA repair, DNA transcription, cell proliferation, cell survival, cell cycle progression, apoptosis, and metabolism. These pathways are all linked to cancer development. Degradation of NAD will activate various biosynthetic pathways, which are crucial for incessant cancer cell proliferation.

## Reactions and transport
1. NAD => NADP; enzyme: NAD kinase (NADK); EC 2.7.1.23; in Cytoplasm
2. NADPH => NADP; enzyme: NAD(P)H dehydrogenase [quinone] 1 (NQO1); in Cytoplasm
3. NADP => NADPH; in Cytoplasm
4. NAD => 2'-O-Acetyl adenosine-5-diphosphoribose; enzyme: NAD-dependent protein deacetylase sirtuin-1 (SIRT1)
5. Niacinamide + Phosphoribosyl pyrophosphate => Nicotinic acid mononucleotide + Phosphate; enzyme: Nicotinamide phosphoribosyltransferase (NAMPT)
6. Nicotinic acid mononucleotide => NAD; enzyme: Nicotinamide mononucleotide adenylyltransferase 2 (NMNAT2); in Golgi apparatus
7. Nicotinic acid mononucleotide => NAD; enzyme: Nicotinamide mononucleotide adenylyltransferase 1 (NMNAT1)
8. Nicotinic acid mononucleotide => NAD; enzyme: Nicotinamide mononucleotide adenylyltransferase 3 (NMNAT3); in Mitochondrion
9. NAD => Cyclic ADP ribose; enzyme: ADP-ribosyl cyclase 1 (CD38)
10. NAD => ADP Ribose

## Regulation
Daporinad inhibits (-) Nicotinamide phosphoribosyltransferase (NAMPT)
CHS-828 inhibits (-) Nicotinamide phosphoribosyltransferase (NAMPT)
NAD activates (+) Poly [ADP-ribose] polymerase
NAD-dependent protein deacetylase sirtuin-1 (SIRT1) inhibits (-) Cellular tumor antigen p53 (TP53)
Cellular tumor antigen p53 (TP53) activates (+) Apoptosis-inducing factor 2 (AIFM2)

## Proteins
Nicotinamide mononucleotide adenylyltransferase 1 (NMNAT1, Q9HAN9); Apoptosis-inducing factor 2 (AIFM2, Q9BRQ8); Nicotinamide mononucleotide adenylyltransferase 2 (NMNAT2, Q9BZQ4); Nicotinamide mononucleotide adenylyltransferase 3 (NMNAT3, Q96T66); NAD kinase (NADK, O95544); ADP-ribosyl cyclase 1 (CD38, P28907); Cellular tumor antigen p53 (TP53, P04637); Nicotinamide phosphoribosyltransferase (NAMPT, P43490); NAD-dependent protein deacetylase sirtuin-1 (SIRT1, Q96EB6); NAD(P)H dehydrogenase [quinone] 1 (NQO1, P15559); Poly [ADP-ribose] polymerase

## Metabolites
2'-O-Acetyl adenosine-5-diphosphoribose; ADP Ribose; CHS-828; Cyclic ADP ribose; Daporinad; NAD; NADP; NADPH; Niacinamide; Nicotinic acid mononucleotide; Phosphate; Phosphoribosyl pyrophosphate

## References
PMID 19109034, PMID 26785480, PMID 8289818, PMID 14702039, PMID 12853948, PMID 11594753, PMID 16710414, PMID 1657151